Chmp5 (MGI:MGI:1924209)
Organism: Mus musculus
Type: Gene Ontology causal activity model

Annotated activities:
- Chmp5 acts causally upstream of or within lysosome organization [PMID 16567502]
- Chmp5 acts causally upstream of or within endosome to lysosome transport [PMID 16567502]
- Chmp5 acts causally upstream of or within regulation of receptor recycling [PMID 16567502]
Other statements:
- Chmp5 (located in nucleus) [PMID 11555636]